Automatic matches of the figure's words to Homo sapiens gene names (unchecked): IDO1, CH25H, FAS

Caption: IFN action on cellular metabolism pathways. IFN binds its receptor (IFNAR) and induces ISGs, which includes the enzyme CH25H. This enzyme catalyzes the formation of 25HC from cholesterol. 25HC has inhibitory action on SREGP and as a consequence FAS is reduced. In addition, IFN also stimulates TCA and glycolysis. Stimulation of ISGs also increase IDO1 and enhances the kynurenine pathway from tryptophan (ER, endoplasmic reticulum; IFN, interferon; IFNAR, IFN-receptor; TCA, tricarboxylic acid cycle; CH25H, cholesterol 25-hydroxylase; ISGs, interferon stimulated genes; 25HC, 25-hydroxycholesterol; SREGP, sterol regulatory binding protein; IDO1, indoleamine 2,3 dioxygenase1; FAS, fatty acid synthesis; ROS, reactive oxygen species).
Paper: Virus Infections and Host Metabolism—Can We Manage the Interactions?. Deepak Sumbria, et al. Front Immunol. 2020;11:594963. PMC7887310, F1
Pathway figure: IFN action on cellular metabolism pathways
